Gbp3 (MGI:MGI:1926263)
GO-CAM causal activity model. Organism: Mus musculus.

Annotated activities:
- Gbp3 has GTPase activity [PMID 9659399]
- Gbp3 acts causally upstream of or within adhesion of symbiont to host [PMID 18025219]
- Gbp3 acts causally upstream of or within defense response to protozoan [PMID 18025219]
- Gbp3 acts causally upstream of or within cellular response to type II interferon [PMID 18025219]
- Gbp3 acts causally upstream of or within cellular response to interferon-beta [PMID 19158679]
- Gbp3 acts causally upstream of or within defense response to Gram-positive bacterium [PMID 18025219]
Other statements:
- Gbp3 (located in cytoplasmic vesicle) [PMID 18025219]
- Gbp3 (located in cytosol) [PMID 9659399]
- Gbp3 (located in symbiont-containing vacuole membrane) [PMID 18025219]